Curated chemical-gene interactions, Comparative Toxicogenomics Database
Organism: Homo sapiens

The compound results in increased activity of protein:
- PPARA (PMID 10581215)

Effects on cell and tissue processes:
- the compound affects triglyceride metabolic process, in Hepatocytes, Cell Line, Transformed (PMID 34778935)
- [the compound affects triglyceride metabolic process] which affects the abundance of Triglycerides, in Hepatocytes, Cell Line, Transformed (PMID 34778935)

Compound: 2-ethylhexanoic acid (MeSH C040668)
